Organism: Homo sapiens

Components:
1. OGT (UDP-N-acetylglucosamine--peptide N-acetylglucosaminyltransferase 110 kDa subunit, UniProt O15294)
2. HCFC1 (Host cell factor 1, UniProt P51610)
3. WDR5 (WD repeat-containing protein 5, UniProt P61964)
4. KANSL1 (KAT8 regulatory NSL complex subunit 1, UniProt Q7Z3B3)
5. MCRS1 (Microspherule protein 1, UniProt Q96EZ8)
6. PHF20 (PHD finger protein 20, UniProt Q9BVI0)
7. KAT8 (Histone acetyltransferase KAT8, UniProt Q9H7Z6)
8. KANSL2 (KAT8 regulatory NSL complex subunit 2, UniProt Q9H9L4)
9. KANSL3 (KAT8 regulatory NSL complex subunit 3, UniProt Q9P2N6)

Disease: Loss of acetylation at H4K16 is a common hallmark of human cancer. A variety of human tumor cell lines and primary tumors show significant hypoacetylation at H4K16. (MONDO:0004992): A malignant neoplasm in which new abnormal tissue grow by excessive cellular division and proliferation more rapidly than normal and continues to grow after the stimuli that initiated the new growth cease.
EC: 2.3.1.48
Rhea reactions: RHEA:45948
Reactome: R-HSA-3321855
PDB structures: 4cy1, 4cy2
Evidence: biological system reconstruction evidence based on inference from background scientific knowledge used in manual assertion (ECO:0005547)
References: PMID 24788516, PMID 25971333, PMID 24244196, PMID 20018852

Complex: NSL histone acetyltransferase complex
Complex Portal accession: CPX-809
Also called: HFC1:KANSL1:KANSL2:KANSL3:KAT8:MCRS1:OGT:PHF20:WDR5 complex; HCFC1:KANSL1:KANSL2:NSL3:KAT8:MCRS1:OGT:PHF20:WDR5 complex; HCFC1:KANSL1:KANSL2:KANSL3:MOF:MCRS1:OGT:PHF20:WDR5 complex; HCFC1:KANSL1:KANSL2:KANSL3: MYST1:MCRS1:OGT:PHF20:WDR5 complex; HCFC1:KANSL1:KANSL2:KANSL3:KAT8:MSP58:OGT:PHF20:WDR5 complex; HCFC1:KANSL1:KANSL2:KANSL3:KAT8:INO80Q:OGT:PHF20:WDR5 complex; HCFC1:KANSL1:KANSL2:KANSL3:KAT8:MCRS1:OGT:TZP:WDR5 complex; HCFC1:KANSL1:KANSL2:KANSL3:KAT8:MCRS1:OGT:NZF:WDR5 complex; HCF1:KANSL1:KANSL2:KANSL3:KAT8:MCRS1:OGT:PHF20:WDR5 complex; Nonspecific lethal complex; HCFC1:NSL1:KANSL2:KANSL3:KAT8:MCRS1:OGT:PHF20:WDR5 complex; HCFC1:MSL1V1:KANSL2:KANSL3:KAT8:MCRS1:OGT:PHF20:WDR5 complex; HCFC1:KIAA1267:KANSL2:KANSL3:KAT8:MCRS1:OGT:PHF20:WDR5 complex; HCFC1:CENP-36:KANSL2:KANSL3:KAT8:MCRS1:OGT:PHF20:WDR5 complex; HCFC1:KANSL1:NSL2:KANSL3:KAT8:MCRS1:OGT:PHF20:WDR5 complex; HCFC1:KANSL1:KANSL2:KIAA1310:KAT8:MCRS1:OGT:PHF20:WDR5 complex; HCFC1:KANSL1:KANSL2:KANSL3:KAT8:MCRS1:OGT:GLEA2:WDR5 complex; HCFC1:KANSL1:KANSL2:KANSL3:KAT8:MCRS1:OGT:PHF20:BIG3 complex; HCFC1:KANSL1:KANSL2:KANSL3:KAT8:MCRS1:OGT:HCA58:WDR5 complex

A histone acetyltransferase complex that catalyzes the acetylation of histone H4 on lysines 5, 8, and 16 but not on lysine 12. The complex is recruited by phosphorylated c-Jun to the promoter of its target genes where it then catalyzes H4K16 acetylation to promote gene transcription and causes the release of the repressive NuRD complex from c-Jun target genes. Coordination between the NSL complex and MLL/SET complexes promotes histone H3K4 dimethylation via an acetylation-dependent mechanism, further contributing to gene regulation. The NSL complex also plays an important role in the maintenance of pluripotency factors which indirectly ensure the proper expression of the X chromosome in embryonic stem cells.

Properties: Free KAT8 has little or no histone acetyltransferase activity.

Gene Ontology: histone acetyltransferase activity (H4-K8 specific) (GO:0043996); histone acetyltransferase activity (H4-K5 specific) (GO:0043995); histone acetyltransferase activity (H3-K4 specific) (GO:0044016); positive regulation of transcription, DNA-templated (GO:0045893); core promoter sequence-specific DNA binding (GO:0001046); NSL complex (GO:0044545); histone H3K4 methyltransferase activity (GO:0042800); histone acetyltransferase activity (H4-K16 specific) (GO:0046972); histone H4K12 acetyltransferase activity (GO:0043997)